Uremic Toxin Indoxyl Sulfate Accelerates Senescence in Kidney Proximal Tubule Cells
The Uremic Toxin Indoxyl Sulfate Accelerates Senescence in Kidney Proximal Tubule Cells. Yi Yang, et al. Toxins (Basel). 2023 Apr;15(4):242. PMC10143766, F7

Proposed scheme of senescence acceleration by IS in ciPTEC-OAT1. Downregulation of SV40T and p53 (at 37 °C) leads to transcriptional upregulation of p21, thus inducing cell cycle arrest and eventually causing senescence []. After being taken up by the proximal tubule cells via the OAT1 transporter, IS promotes the expression of p21, which results in cell cycle arrest. Moreover, IS specifically upregulates various SASP factors, further accelerating senescence through the TNF-α/NF-ĸB pathway. The senescence process is potentiated by SASP subsequent promotion of fibrosis through the EMT process. Senescent cells show typical SA-β-gal activity and downregulation of LaminB1, characterizing senescence. Red arrows indicate the senescence process accelerated by IS; ↑ upregulation; ↓ downregulation.

Candidate Homo sapiens genes, from OCR of the figure and alias matching: TP53, TP63, TP73, KCNK3, SLC22A6, TNF, NFKB1, ITK, SLC22A3, ASPRV1, IL1B, IL6, CXCL8
